OptFlux repository model iCM925: Glyoxylate and dicarboxylate metabolism /// Methane metabolism
Organism: an organism that the file does not name
1 reaction and 2 genes.

1. Formate dehydrogenase (FDH), EC 1.2.1.2
   for + nad -> co2 + nadh  (cytoplasm)
   Genes: Cbei_3798 or Cbei_3801